Ubiquitin-conjugating enzyme E2 G1 (gene UBE2G1, UniProt P62253, HMDBP00579, locus 17p13.2); also called E217K, UBC7, Ubiquitin carrier protein G1, Ubiquitin-protein ligase G1

Organism: Homo sapiens
Type: enzyme
EC: 2.3.2.23
General function: Involved in acid-amino acid ligase activity
Specific function: Accepts ubiquitin from the E1 complex and catalyzes its covalent attachment to other proteins. In vitro catalyzes 'Lys-48'-, as well as 'Lys-63'-linked polyubiquitination. May be involved in degradation of muscle-specific proteins. Mediates polyubiquitination of CYP3A4.
Domains: UQ_con (PF00179)

Reactions:
Adenosine triphosphate + ubiquitin + protein lysine = Adenosine monophosphate + Pyrophosphate + protein N-ubiquityllysine (experimental data)

Associated metabolites:
Adenosine monophosphate; Pyrophosphate; Adenosine triphosphate; Phosphate

Pathways:
Parkinson disease (map05012); Protein processing in endoplasmic reticulum (map04141); protein ubiquitination; Ubiquitin mediated proteolysis (map04120)

Gene Ontology:
Biological process: protein K48-linked ubiquitination; ubiquitin-dependent protein catabolic process; protein K63-linked ubiquitination
Function: catalytic activity; ligase activity; ligase activity, forming carbon-nitrogen bonds; acid-amino acid ligase activity; small conjugating protein ligase activity
Molecular function: ATP binding; ubiquitin-protein ligase activity
Process: metabolic process; biological regulation; regulation of biological process; regulation of metabolic process; regulation of macromolecule metabolic process; macromolecule metabolic process; macromolecule modification; protein modification process; post-translational protein modification; regulation of protein metabolic process

References:
PMID 14702039, PMID 15489334, PMID 12665801, PMID 20061386, PMID 19103148, PMID 8893823